Olfr684: innate immunity interactions
Curated in InnateDB. Organism: Mus musculus.

Complex of 291 interactors (physical association; G3bp1 rna, Mug1 rna, Sepsecs rna, Kif24 rna, Rtn3 rna, Tmem210 rna, Bpifb5 rna, Bcas1 rna, Mamld1 rna, 4933411K16Rik rna, Mfge8 rna, Tead3 rna, Cope rna, P4htm rna, Dnttip1 rna, Rab11fip2 rna, Dnajc10 rna, Src rna, Fbxo28 rna, Fstl4 rna, Mrpl15 rna, Zc3h10 rna, Mob3b rna, Mt4 rna, Bdkrb1 rna, Hmox1 rna, 6030452D12Rik rna, Ubr3 rna, Ikbke rna, Ctnna1 rna, Dcaf7 rna, Kndc1 rna, Camk1g rna, Dcaf5 rna, Hira rna, Ranbp2 rna, Kpnb1 rna, Mink1 rna, BC025446 rna, 1700019G17Rik rna, Ddx17 rna, Taar9 rna, Pgf rna, Mapk8ip2 rna, Rps2 rna, Slc25a4 rna, Chid1 rna, Slc25a1 rna, Pycrl rna, Tmprss3 rna, Gm6460 rna, Draxin rna, Tnxb rna, Fus rna, Rangap1 rna, Stk17b rna, Gtpbp6 rna, Fgfr4 rna, Miox rna, 2310061C15Rik rna, Tnrc6c rna, Nlrc5 rna, Epn1 rna, Dlst rna, Neu1 rna, Asb13 rna, Rere rna, Luc7l2 rna, Srsf1 rna, Ccnc rna, Ebf4 rna, Chd4 rna, Mknk2 rna, Hadh rna, Scarf2 rna, 2310036O22Rik rna, Acsf2 rna, Cxcr4 rna, Ddi2 rna, Mtch2 rna, Zfp692 rna, Ifngr2 rna, March6 rna, Rundc3a rna, Snhg3 rna, Kpna2 rna, Sox15 rna, BC005537 rna, Hdac10 rna, Pcsk7 rna, Npm3 rna, Pfkl rna, Gabarap rna, Serpina10 rna, Ddx51 rna, Sdk2 rna, Csnk1g2 rna, Pi4ka rna, Rnf115 rna, Sumo3 rna, Gnpat rna, Masp2 rna, Tbrg4 rna, Vamp2 rna, Sdf2l1 rna, Alg9 rna, Cth rna, Parvg rna, Tssk5 rna, Sh3rf1 rna, Zranb2 rna, Sec24c rna, Recql5 rna, Psmd6 rna, Parl rna, Rsl24d1 rna, Rnf5 rna, Mdn1 rna, Rab4b rna, Rexo1 rna, Thumpd3 rna, Atp13a2 rna, Pou2af1 rna, Timm23 rna, Chd3 rna, Tmbim6 rna, Ifrd2 rna, Srsf5 rna, Gnas rna, Smg5 rna, Hnrnpab rna, Mal rna, Pex19 rna, Srpr rna, Rnf4 rna, Olfr1163 rna, Traf2 rna, Bap1 rna, Aspa rna, Shisa5 rna, Acaca rna, Ddx50 rna, Olfr684 rna, Rbx1 rna, Coq6 rna, Dtnb rna, Eif4g1 rna, Morc2a rna, Opn5 rna, Anapc2 rna, Lrrc33 rna, Rabggtb rna, Pdia6 rna, Tcf3 rna, Glt8d1 rna, Wdr61 rna, Inhbb rna, Adnp2 rna, Ilf3 rna, Ubp1 rna, Ranbp3 rna, R3hdm1 rna, Mcm7 rna, Xrn2 rna, Hiat1 rna, Mcm4 rna, Pa2g4 rna, P2rx4 rna, Dand5 rna, Slc29a1 rna, Elovl1 rna, Ccna2 rna, Rbm38 rna, Dtymk rna, Appbp2 rna, ORF61 rna, Mef2d rna, Mkrn1 rna, Tkt rna, Ddx49 rna, Dgkz rna, Amy1 rna, Nat10 rna, Ankzf1 rna, Cabin1 rna, Ptp4a2 rna, Lactb2 rna, Pml rna, Imp3 rna, Polr2d rna, Bst2 rna, Emd rna, 2010204K13Rik rna, D4Wsu53e rna, Lrrc71 rna, Rcl1 rna, Arhgap23 rna, Ahcy rna, Bhlhe40 rna, Cyb5r1 rna, Bag3 rna, Ivns1abp rna, Lphn1 rna, Ak2 rna, Spcs3 rna, Tug1 rna, Nedd8 rna, B4galt1 rna, Pitpnm2 rna, 2410001C21Rik rna, Actc1 rna, Rasal1 rna, Rnf123 rna, TDPOZ1 rna, 1300001I01Rik rna, Xrcc6bp1 rna, Rer1 rna, Cyb5b rna, Pcnp rna, Stmn1 rna, Nup62 rna, Gna11 rna, Ncapd2 rna, Dpp7 rna, Vipas39 rna, Arfgap1 rna, Cd72 rna, Mll2 rna, Klhdc2 rna, Mll3 rna, Rmnd1 rna, 2810008D09Rik rna, Wdr77 rna, Slc35c2 rna, Tlk2 rna, Pdcd6 rna, Irf3 rna, Rgl2 rna, Rrnad1 rna, Clk1 rna, BC005624 rna, Zcchc17 rna, Fermt3 rna, Dync1li1 rna, Ing4 rna, Ace rna, Mettl22 rna, Tef rna, Dnaja3 rna, Pafah1b3 rna, Pdcd11 rna, Atp2a1 rna, Sall1 rna, Ctsa rna, Atg4d rna, Rbm6 rna, Slc25a12 rna, Psmb7 rna, Dctn2 rna, Ino80 rna, Chtop rna, Fbxl3 rna, Bmi1 rna, Csnk1d rna, Arl1 rna, Clcn4-2 rna, Tuba3a rna, Oxct1 rna, Trim25 rna, Tbc1d23 rna, Pnp rna, Mbtd1 rna, Trim11 rna, Akt3 rna, Kif1c rna, Prpsap1 rna, Smap2 rna, Larp1 rna, Olfr456 rna, Supt4h1 rna, Spata2 rna, Uhrf1bp1l rna, Sae1 rna). rna immunoprecipitation, B cell, spleen, PMID 23553835